Synpo2 (MGI:MGI:2153070)
Organism: Mus musculus
Type: Gene Ontology causal activity model

Annotated activities:
- Synpo2 has actin binding [PMID 11673475]
Other statements:
- Synpo2 (located in Z disc) [PMID 11673475]